# Oxidized flavodoxin
KEGG compound C02869

## Reactions
* 16 ATP + Nitrogen + 4 Reduced flavodoxin + 16 H2O <=> 16 Orthophosphate + 16 ADP + 4 Oxidized flavodoxin + 2 Ammonia + Hydrogen (R05186, EC 1.19.6.1)
* 1,8-Cineole + Reduced flavodoxin + Oxygen <=> 6-endo-Hydroxycineole + Oxidized flavodoxin + H2O (R08784, EC 1.14.14.133, 1.14.13.156)
* Long-chain acyl-[acyl-carrier protein] + 2 Reduced flavodoxin + 3 Oxygen <=> Pimeloyl-[acyl-carrier protein] + n-Alkanal + 2 Oxidized flavodoxin + 3 H2O (R10123, EC 1.14.14.46)
* 1-Hydroxy-2-methyl-2-butenyl 4-diphosphate + H2O + Oxidized flavodoxin <=> 2-C-Methyl-D-erythritol 2,4-cyclodiphosphate + Reduced flavodoxin (R10859, EC 1.17.7.3)
* Pyruvate + CoA + Oxidized flavodoxin <=> Acetyl-CoA + CO2 + Reduced flavodoxin (R10866, EC 1.2.8.1, 1.2.7.-)
* Reduced flavodoxin + NADP+ <=> Oxidized flavodoxin + NADPH + H+ (R11485, EC 1.19.1.1)
* 2 S-Adenosyl-L-methionine + Heme + 2 Reduced flavodoxin <=> S-Adenosyl-L-homocysteine + L-Methionine + 5'-Deoxyadenosine + Anaerobilin + Fe2+ + 2 Oxidized flavodoxin (R11700, EC 2.1.1.342)
* 2 L-Arginine + 3 Reduced flavodoxin + 4 Oxygen <=> 2 L-Citrulline + 2 Nitric oxide + 3 Oxidized flavodoxin + 4 H2O (R11711, EC 1.14.14.47)
* 2 L-Arginine + 2 Reduced flavodoxin + 2 Oxygen <=> 2 N(omega)-Hydroxyarginine + 2 Oxidized flavodoxin + 2 H2O (R11712, EC 1.14.14.47)
* 2 N(omega)-Hydroxyarginine + Reduced flavodoxin + 2 Oxygen <=> 2 L-Citrulline + 2 Nitric oxide + Oxidized flavodoxin + 2 H2O (R11713, EC 1.14.14.47)
* 2 S-Adenosyl-L-methionine + Menaquinone + Reduced flavodoxin <=> S-Adenosyl-L-homocysteine + L-Methionine + 5'-Deoxyadenosine + 8-Methylmenaquinone + Oxidized flavodoxin (R12238, EC 2.1.1.350)
* 2 S-Adenosyl-L-methionine + 2-Demethylmenaquinone + Reduced flavodoxin <=> S-Adenosyl-L-homocysteine + L-Methionine + 5'-Deoxyadenosine + 2-Demethyl-8-methylmenaquinone + Oxidized flavodoxin (R12239, EC 2.1.1.350)

## Cross-references
* PubChem: 5805
